Organism: Homo sapiens
EC: 2.5.1.22
Copies in the complex: 2

Reactions catalysed:
S-Adenosylmethioninamine + Spermidine => 5'-Methylthioadenosine + Spermine

Function:
Catalyzes the production of spermine from spermidine and decarboxylated S-adenosylmethionine (dcSAM).

Enzyme or complex: Spermine synthase (SMS, UniProt P52788)